Pathway figure: Schematic depiction of the signalling pathways stimulated by cholecystokinin (CCK) activation of the CCK1 receptor
Paper: Therapeutic potential for novel drugs targeting the type 1 cholecystokinin receptor. Erin E Cawston, et al. Br J Pharmacol. 2010 Mar;159(5):1009-1021. PMC2839260, F1
Possible Homo sapiens genes, matched automatically to the figure's text: CCK, EGFR, SHE, GRB2, MTOR, MAPKAPK2, MAPKAPK3, EIF4E

Caption: Schematic depiction of the signalling pathways stimulated by cholecystokinin (CCK) activation of the CCK1 receptor. CCK1 receptor activation by CCK is known to result in activation of Gq-initiated pathways with stimulation of classical second messengers (bold line) such as phospholipase C (PLC)/phosphatidylinositol 4,5-bisphosphate (PIP2)/diacylglycerol (DAG) and protein kinase C (PKC)/inositol 3, 4, 5-triphosphate (IP3) resulting in the release of intracellular calcium. Additionally, nicotinic acid adenine dinucleotide phosphate (NAADP) and cyclic ADP-ribose (cADPr) pathways have also been implicated in the release of calcium after ligand stimulation of the receptor. A number of other signalling pathways have been shown to be activated by ligand stimulation of the CCK1 receptor. These include the class I phosphatidylinositol 3-kinase (PI3K) pathway involving Akt and stimulation of mammalian Target of Rapamycin (mTOR) that results in downstream activation of transcriptions factors, the NF-κB pathway as well as the Gs-initiated adenylate cyclase (AC) pathway. Three mitogen-activated protein kinase (MAPK) pathways have been shown to be stimulated by CCK1 receptor activation, p38-MAPK, extracellular-regulated kinase (ERK) and c-Jun amino-terminal kinase (JNK). The activation of the CCK1 receptor has also been shown to stimulate the phosphorylation of epidermal growth factor receptor (EGFR), resulting in activation of Ras that in turn has been shown to be important in the activation of the JNK and ERK pathways. While no direct evidence has shown CCK activation of arrestin family proteins, these are known to have various signalling roles in many GPCRs and bind and potentially regulate several subsets of proteins from various signalling pathways (dashed lines).
